# allantoate amidinohydrolase
KEGG reaction R02422

Equation
Allantoate + H2O <=> (S)-Ureidoglycolate + Urea

Compounds
H2O (C00001, H2O)
Urea (C00086, CH4N2O)
Allantoate (C00499, C4H8N4O4)
(S)-Ureidoglycolate (C00603, C3H6N2O4)

Substrate-product pairs
Urea / Allantoate (RC00379)
Allantoate / (S)-Ureidoglycolate (RC00712)

Pathways
Purine metabolism (map00230)
Metabolic pathways (map01100)
Microbial metabolism in diverse environments (map01120)

Modules
Purine degradation, xanthine => urea (M00546)

Enzymes
allantoicase (EC 3.5.3.4)

Orthologs
allantoicase (alc, ALLC, K01477): human ALLC; budding yeast DAL2

Cross-references
RHEA: 11019
